MNXR198389: UDP-alpha-D-glucose:3-O-glucosyl-protopanaxadiol-type ginsenoside 2''-O-glucosyltransferase

Reaction: UDP + H(+) + (20S)-ginsenoside Rd = UDP-alpha-D-glucose + (20S)-ginsenoside F2
Mass and charge balanced.
EC numbers: 2.4.1.365 (protopanaxadiol-type ginsenoside-3-O-glucoside 2''-O-glucosyltransferase)

The same reaction in each source database:
- KEGG R12386 (UDP-alpha-D-glucose:3-O-glucosyl-protopanaxadiol-type ginsenoside 2''-O-glucosyltransferase): UDP-glucose + Ginsenoside F2 <=> UDP + Ginsenoside Rd
- MetaCyc RXN-19695: UDP-alpha-D-glucose + ginsenoside F2 => ginsenoside Rd + UDP + H+
- Rhea 58004: (20S)-ginsenoside F2 + UDP-alpha-D-glucose = (20S)-ginsenoside Rd + UDP + H(+)
